L-tryptophan biosynthesis in Sphingopyxis alaskensis (strain DSM 13593 / LMG 18877 / RB2256) (Sphingomonas alaskensis)

Class: Amino-acid biosynthesis

Sub-pathway: L-tryptophan from chorismate
Step 2 of 5: Anthranilate phosphoribosyltransferase, gene trpD (Sala_0836), UniProt Q1GUW8, EC 2.4.2.18
  N-(5-phospho-beta-D-ribosyl)anthranilate + diphosphate = 5-phospho-alpha-D-ribose 1-diphosphate + anthranilate [RHEA:11768]
  Cofactors: Mg(2+)
  Function: Catalyzes the transfer of the phosphoribosyl group of 5-phosphorylribose-1-pyrophosphate (PRPP) to anthranilate to yield N-(5'-phosphoribosyl)-anthranilate (PRA).
  Evidence for the pathway: by sequence model
